N-Hydroxyputrescine + Succinyl-CoA <=> N1-Hydroxy-N1-succinylputrescine + CoA
KEGG reaction R13588

Equation
N-Hydroxyputrescine + Succinyl-CoA <=> N1-Hydroxy-N1-succinylputrescine + CoA

Orthologs
hydroxyputrescine acyltransferase (alcB, K28708)
